Relations of Homo sapiens SELENON in Comparative Toxicogenomics Database, through Pathway Commons
This database curates links between chemicals and genes. Its gene-to-gene pairs are inferred by rule, often only because both genes are linked to the same chemical, so the cited papers may not show a direct effect.

SELENON has its expression controlled by INS [PMID 28628672].
SELENON is affected by (-)-epigallocatechin 3-gallate [PMID 22079256]; 17beta-estradiol [PMID 22574217]; 3-isobutyl-1-methyl-7H-xanthine [PMID 28628672]; CGP 52608 [PMID 28238834]; Delta(9)-tetrahydrocannabinol [PMID 29691375]; FR900359 [PMID 37730182]; N(alpha)-methyl-L-tryptophan [PMID 31054353]; acrylamide [PMID 32763439]; aflatoxin B1 [PMID 27153756]; all-trans-retinoic acid [PMID 33167477]; aristolochic acid A [PMID 33212167]; benzo[a]pyrene [PMID 27901495]; bisphenol A [PMID 28628672, 31601247]; butan-1-ol [PMID 29432896]; caffeine [PMID 35688186]; cisplatin [PMID 27594783]; dexamethasone [PMID 28628672]; dicrotophos [PMID 28302478]; hydrogen peroxide [PMID 20044591]; indometacin [PMID 28628672]; isobutanol [PMID 29432896]; lead(0) [PMID 31636367]; methylmercury chloride [PMID 28001369]; paracetamol [PMID 22230336]; potassium chromate [PMID 22079256].
SELENON is affected by sodium arsenite [PMID 34032870]; tunicamycin [PMID 22378314].
SELENON is in a complex with RORA.